Pathway figure: Transforming growth factor B (TGFB)-induced activation of the extracellular signal-regulated kinase (Erk) mitogen-activated protein kinase (MAPK) pathway
Paper: Non-Smad Signaling Pathways of the TGF-β Family. Ying E. Zhang. Cold Spring Harb Perspect Biol. 2017 Feb;9(2):a022129. PMC5287080, Figure 1
Possible Homo sapiens genes, matched automatically to the figure's text: GRB2, SMAD2, SMAD3, SMAD4

Caption: Transforming growth factor β (TGF-β)-induced activation of the extracellular signal-regulated kinase (Erk) mitogen-activated protein kinase (MAPK) pathway. On binding of TGF-β to its receptor complex, the constitutively active type II receptors phosphorylate the type I receptors at Ser/Thr residues, and induce tyrosine phosphorylation of both the type I and II receptors and ShcA. The phosphorylated tyrosines then recruit Grb2/Sos to activate Erk1/2 MAPK through activation of Ras, Raf, and MEK1/2 in a Smad-independent manner. ShcA directs the TGF-β receptors to caveolin-1-containing lipid raft for Erk MAPK activation. Clathrin-dependent internalization of TGF-β receptors into the Smad anchor for receptor activation (SARA)-containing early endosome is required for Smad activation. Activated Erk MAPK contributes to epithelial-to-mesenchymal transition (EMT) by phosphorylating targeted transcription factors, which in turn control transcription of EMT-related genes without or in cooperation with activated Smad complexes. Erk MAPK also directly phosphorylates R-Smads, thus controlling their activity.
